chitosan biosynthesis

Organism: Saccharomyces cerevisiae S288C
Source: YeastPathways SGD 22.5

Reactions in order:
1. chitin + H2O => chitosan + acetate (EC 3.5.1.41; CHITIN-DEACETYLASE-RXN)
   enzyme: chitin deacetylase, encoded by CDA1 (YLR307W), CDA2 (YLR308W); evidence: experimental, PMID 9133736

Genes (2): CDA1, CDA2

Identifier: PWY3O-70
Pathway class: Polysaccharide Biosynthesis
Linked pathways: chitin -> chitin biosynthesis
Evidence: experimental
References: PMID 16760306, 8940152

Summary:
Chitosan, a beta-1,4 -D-glucosamine homopolymer, is a component of the yeast spore wall (ascospore) and is produced by the deacetylation of nascent chains of chitin, a beta-1,4-N-acetyl-D- glucosamine homopolymer. The CDA1 and CDA2 genes, expressed specifically during sporulation, account for the total chitin deacetylase activity in S. cerevisiae ([PMID 8940152]).
